bopindolol
Sus scrofa, Comparative Toxicogenomics Database, MeSH C036007

Effects on cell and tissue processes:
- bopindolol inhibits the reaction [Hydrogen Peroxide results in increased membrane lipid catabolic process], in Coronary Vessels (PMID 7474556)
- bopindolol inhibits the reaction [Hydrogen Peroxide results in increased membrane lipid catabolic process], in Myocardium (PMID 7474556)
- bopindolol results in decreased membrane lipid catabolic process, in Heart, Subcellular Fractions (PMID 7474556)
